A drug

Properties
- Formula: C17H16N6O. CH4SO3
- Exact mass: 416.1267
- Mol weight: 416.46

Efficacy
- Cardioprotectant, Na+/H+ antiport inhibitor

Targets
- SLC9A1 (NHE1)

Pathways of the targets
- Cardiac muscle contraction (hsa04260)

This drug is Zoniporide mesylate (INN/USAN).
KEGG drug D09036

Classification
- Target-based classification of drugs > Transporters > Solute carrier family > SLC9 > SLC9A1 (NHE1)

Comment
- Cardioprotective, (Na+-H+ exchanger-1 NHE-1) inhibitor

Cross-references
- CAS: 249296-45-5
- PubChem: 96025719
- LigandBox: D09036
